Reaction: Hexadecenoyl-ACP + NADP(+) = Trans-3-cis-9-palmitoleoyl-[acyl-carrier protein] + NADPH
Not balanced or not checked.
Compounds:
- Hexadecenoyl-ACP (MNXM162372; seedM:cpd15239)
- NADP(+) (MNXM5; chebi:58349), C21H25N7O17P3, charge -3, SMILES NC(=O)C1=CC=C[N+]([C@@H]2O[C@H](COP(=O)([O-])OP(=O)([O-])OC[C@H]3O[C@@H](N4C=NC5=C4N=CN=C5N)[C@H](OP(=O)([O-])[O-])[C@@H]3O)[C@@H](O)[C@H]2O)=C1
- Trans-3-cis-9-palmitoleoyl-[acyl-carrier protein] (MNXM5961; biggM:t3c9palmeACP)
- NADPH (MNXM738702; chebi:57783), C21H26N7O17P3, charge -4, SMILES NC(=O)C1=CN([C@@H]2O[C@H](COP(=O)([O-])OP(=O)([O-])OC[C@H]3O[C@@H](N4C=NC5=C4N=CN=C5N)[C@H](OP(=O)([O-])[O-])[C@@H]3O)[C@@H](O)[C@H]2O)C=CC1

The same reaction in each source database:
- ModelSEED: NADPH + H+ + trans-3-cis-9-palmitoleoyl-[acyl-carrier protein] = NADP + Hexadecenoyl-ACP

Names: enoyl-[acyl-carrier-protein] reductase (NADPH) (n-C16:1); EAR161y; enoyl-[acyl-carrier-protein] reductase (NADPH, Si-specific)
EC numbers: 1.3.1.10 (enoyl-[acyl-carrier-protein] reductase (NADPH, Si-specific))
Source identifiers: ModelSEED rxn08395
MetaNetX MNXR135784
